N-acetylserine
Mus musculus, Comparative Toxicogenomics Database, MeSH C012162

Effects on cell and tissue processes:
- [[Glucose co-treated with imeglimin] affects amino acid metabolic process] which results in increased abundance of N-acetylserine, in Islets of Langerhans (PMID 40638403)
- [Podophyllotoxin affects amino acid metabolic process] which results in increased abundance of N-acetylserine, in Heart (PMID 39706312)
